Platelet Activating Factor
Rattus norvegicus, Comparative Toxicogenomics Database, MeSH D010972

Platelet Activating Factor results in increased expression of mRNA:
- Ptafr (PMID 10447766)

Platelet Activating Factor results in increased phosphorylation of protein:
- Ptafr (PMID 11297424)

Interactions in context:
- Carbon Tetrachloride promotes the reaction [EDN1 protein results in increased abundance of Platelet Activating Factor] (PMID 18205269)
- EDN1 protein results in increased abundance of Platelet Activating Factor (PMID 18205269)
- EDNRB protein affects the reaction [Carbon Tetrachloride promotes the reaction [EDN1 protein results in increased abundance of Platelet Activating Factor]] (PMID 18205269)
- EDNRB protein affects the reaction [EDN1 protein results in increased abundance of Platelet Activating Factor] (PMID 18205269)
- IMMLG5521 inhibits the reaction [[Platelet Activating Factor co-treated with Cytochalasin B] results in increased secretion of GUSB protein] (PMID 23850278)
- [Platelet Activating Factor co-treated with Cytochalasin B] results in increased secretion of GUSB protein (PMID 23850278)
- bepafant inhibits the reaction [Platelet Activating Factor results in increased expression of PTAFR mRNA] (PMID 9065783)
- Carbon Tetrachloride promotes the reaction [Platelet Activating Factor binds to PTAFR protein] (PMID 18205269)
- RGS4 protein inhibits the reaction [Platelet Activating Factor results in increased phosphorylation of PTAFR protein] (PMID 11297424)
- TNF protein affects the reaction [Platelet Activating Factor results in increased expression of PTAFR mRNA] (PMID 9065783)

Effects on cell and tissue processes:
- CAT protein inhibits the reaction [[Reactive Oxygen Species co-treated with Platelet Activating Factor] results in increased cell differentiation], in Monocytes, Cell Line, Tumor, Macrophages (PMID 8305501)
- Mannitol inhibits the reaction [[Reactive Oxygen Species co-treated with Platelet Activating Factor] results in increased cell differentiation], in Monocytes, Cell Line, Tumor, Macrophages (PMID 8305501)
- [Platelet Activating Factor co-treated with Reactive Oxygen Species] results in increased cell differentiation, in Monocytes, Cell Line, Tumor, Macrophages (PMID 8305501)
- [Caffeine affects regulation of metabolic process] which results in increased abundance of Platelet Activating Factor, in Serum (PMID 31568846)
- [Platelet Activating Factor results in increased secretion of Norepinephrine] which results in increased vasoconstriction, in Intestine, Large (PMID 3360262)
- Platelet Activating Factor results in increased vasoconstriction, in Muscle, Skeletal, Blood Vessels (PMID 10729242)
- [Platelet Activating Factor co-treated with imidazole] results in increased vasodilation, in Muscle, Skeletal, Blood Vessels (PMID 10729242)
- [Platelet Activating Factor co-treated with Indomethacin] results in increased vasodilation, in Muscle, Skeletal, Blood Vessels (PMID 10729242)
